Pathway figure: Sigma-1 Receptor in Retina: Neuroprotective Effects and Potential Mechanisms
Paper: Sigma-1 Receptor in Retina: Neuroprotective Effects and Potential Mechanisms. Zifen Xu, et al. Int J Mol Sci. 2022 Jul;23(14):7572. PMC9321618, F4

Caption: An overview of the mechanism of sigma-1 receptor modulates oxidative stress and inflammatory response in retina through MAPK signaling pathway. Upon oxygen and glucose deprivation in cultured RGC, the expression of sigma-1 receptor and pERK1/2 was suppressed. The activation of sigma-1 receptor enhanced the expression of pERK1/2 and cell survival. While under inflammation condition, the inflammatory response was suppressed through downregulating the expression of pERK1/2 and JNK by sigma-1 receptor.
